MNXR158063: 3-hydroxacyl-CoA dehydrogenase (8:1 3-hydroxy-(5Z))

Reaction: 3-hydroxy-(5Z)-octenoyl-CoA + NAD(+) = 3-oxo-(5Z)-octenoyl-CoA + NADH
Not balanced or not checked.

The same reaction in each source database:
- BiGG HADH81_3H5Z_m (3-hydroxacyl-CoA dehydrogenase (8:1 3-hydroxy-(5Z))): H+ + Nicotinamide adenine dinucleotide - reduced + 3-oxo-(5Z)-octenoyl-CoA = Nicotinamide adenine dinucleotide + 3-hydroxy-(5Z)-octenoyl-CoA
